Pupal Diapause Termination and Transcriptional Response of Antheraea pernyi (Lepidoptera: Saturniidae) Triggered by 20-Hydroxyecdysone
Pupal Diapause Termination and Transcriptional Response of Antheraea pernyi (Lepidoptera: Saturniidae) Triggered by 20-Hydroxyecdysone. Jie Du, et al. Front Physiol. 2022;13:888643. PMC9204484, F7

Coordinated expression changes in the genes related to insect hormone metabolism. (A) The expression pattern of the Halloween genes that mediate molting hormone biosynthesis. βFTZ-F1 and E93 are two downstream response genes of the molting hormone signaling pathway. CYP18A1 is the key enzyme of 20E inactivation. The remaining genes are Halloween genes for molting hormone metabolism. The green circle shows the active form of ecdysone. (B) The gene expression pattern involved in JH metabolism. Kr-h1 is a downstream response gene of the JH signaling pathway. The green circle shows the active form of JH.
